EC 3.5.1.18: succinyl-diaminopimelate desuccinylase

Class: Hydrolases (EC 3.-.-.-) > Acting on carbon-nitrogen bonds, other than peptide bonds (EC 3.5.-.-) > In linear amides (EC 3.5.1.-)
Reaction catalysed:
- N-succinyl-(2S,6S)-2,6-diaminopimelate + H2O = (2S,6S)-2,6-diaminopimelate + succinate
Rhea reactions: N-succinyl-(2S,6S)-2,6-diaminopimelate + H2O = (2S,6S)-2,6-diaminopimelate + succinate (RHEA:22608)
Cofactors recorded on its proteins: Zn(2+) (397), Co(2+) (394), Mn(2+) (1)
Pathways recorded on its proteins:
- Amino-acid biosynthesis; L-lysine biosynthesis via DAP pathway; LL-2,6-diaminopimelate from (S)-tetrahydrodipicolinate (succinylase route) (397)

Swiss-Prot proteins (397 in 393 organisms):
- Acidiphilium cryptum (strain JF-5): dapE (A5FYQ7)
- Acidithiobacillus ferrooxidans (strain ATCC 23270 / DSM 14882 / CIP 104768 / NCIMB 8455) (Ferrobacillus ferrooxidans (strain ATCC 23270)): dapE (B7JBS5)
- Acidithiobacillus ferrooxidans (strain ATCC 53993 / BNL-5-31) (Leptospirillum ferrooxidans (ATCC 53993)): dapE (B5ES53)
- Acidovorax ebreus (strain TPSY) (Diaphorobacter sp. (strain TPSY)): dapE (B9MJL1)
- Acidovorax sp. (strain JS42): dapE (A1W7M0)
- Acinetobacter baumannii (strain AB0057): dapE (B7I842)
- Acinetobacter baumannii (strain AB307-0294): dapE (B7GXA3)
- Acinetobacter baumannii (strain ACICU): dapE (B2HY23)
- Acinetobacter baumannii (strain ATCC 17978 / DSM 105126 / CIP 53.77 / LMG 1025 / NCDC KC755 / 5377): dapE (A3M8H2)
- Acinetobacter baumannii (strain AYE): dapE (B0V4V8)
- Acinetobacter baumannii (strain SDF): dapE (B0VRY3)
- Acinetobacter baylyi (strain ATCC 33305 / BD413 / ADP1): dapE (Q6FE14)
- Actinobacillus pleuropneumoniae serotype 3 (strain JL03): dapE (B0BTF3)
- Actinobacillus pleuropneumoniae serotype 5b (strain L20): dapE (A3N3G9)
- Actinobacillus pleuropneumoniae serotype 7 (strain AP76): dapE (B3H2U3)
- Actinobacillus succinogenes (strain ATCC 55618 / DSM 22257 / CCUG 43843 / 130Z): dapE (A6VMI0)
- Aeromonas hydrophila subsp. hydrophila (strain ATCC 7966 / DSM 30187 / BCRC 13018 / CCUG 14551 / JCM 1027 / KCTC 2358 / NCIMB 9240 / NCTC 8049): dapE (A0KIB5)
- Aeromonas salmonicida (strain A449): dapE (A4SPS7)
- Afipia carboxidovorans (strain ATCC 49405 / DSM 1227 / KCTC 32145 / OM5) (Oligotropha carboxidovorans): dapE (B6JJP4)
- Agrobacterium fabrum (strain C58 / ATCC 33970) (Agrobacterium tumefaciens (strain C58)): dapE (A9CKC4)
- Albidiferax ferrireducens (strain ATCC BAA-621 / DSM 15236 / T118) (Rhodoferax ferrireducens): dapE (Q21WT4)
- Alcanivorax borkumensis (strain ATCC 700651 / DSM 11573 / NCIMB 13689 / SK2): dapE (Q0VQG3)
- Aliarcobacter butzleri (strain RM4018) (Arcobacter butzleri): dapE (A8ETY6)
- Aliivibrio fischeri (strain ATCC 700601 / ES114) (Vibrio fischeri): dapE (Q5E3I7)
- Aliivibrio fischeri (strain MJ11) (Vibrio fischeri): dapE (B5FGX0)
- Aliivibrio salmonicida (strain LFI1238) (Vibrio salmonicida (strain LFI1238)): dapE (B6EJS8)
- Alkalilimnicola ehrlichii (strain ATCC BAA-1101 / DSM 17681 / MLHE-1): dapE (Q0A7H5)
- Alteromonas mediterranea (strain DSM 17117 / CIP 110805 / LMG 28347 / Deep ecotype): dapE1 (B4RZS0), dapE2 (B4RSS7)
- Anaplasma marginale (strain Florida): dapE (B9KHC9)
- Anaplasma marginale (strain St. Maries): dapE (Q5P9A2)
- Aromatoleum aromaticum (strain DSM 19018 / LMG 30748 / EbN1) (Azoarcus sp. (strain EbN1)): dapE (Q5NYT7)
- Azoarcus olearius: dapE (A1K719)
- Azorhizobium caulinodans (strain ATCC 43989 / DSM 5975 / JCM 20966 / LMG 6465 / NBRC 14845 / NCIMB 13405 / ORS 571): dapE (A8IMH3)
- Bartonella bacilliformis (strain ATCC 35685 / KC583 / Herrer 020/F12,63): dapE (A1UUD2)
- Bartonella henselae (strain ATCC 49882 / DSM 28221 / CCUG 30454 / Houston 1) (Rochalimaea henselae): dapE (Q6G567)
- Bartonella quintana (strain Toulouse) (Rochalimaea quintana): dapE (Q6G1H9)
- Bartonella tribocorum (strain DSM 28219 / CCUG 45778 / CIP 105476 / IBS 506): dapE (A9ILD7)
- Beijerinckia indica subsp. indica (strain ATCC 9039 / DSM 1715 / NCIMB 8712): dapE (B2IDW3)
- Blochmanniella floridana: dapE (Q7VRT2)
- Blochmanniella pennsylvanica (strain BPEN): dapE (Q492F7)
- Bordetella avium (strain 197N): dapE (Q2L2J6)
- Bordetella bronchiseptica (strain ATCC BAA-588 / NCTC 13252 / RB50) (Alcaligenes bronchisepticus): dapE (Q7WKC6)
- Bordetella parapertussis (strain 12822 / ATCC BAA-587 / NCTC 13253): dapE (Q7W8Y3)
- Bordetella pertussis (strain Tohama I / ATCC BAA-589 / NCTC 13251): dapE (Q7VXJ5)
- Bordetella petrii (strain ATCC BAA-461 / DSM 12804 / CCUG 43448 / CIP 107267 / Se-1111R): dapE (A9IR81)
- Bradyrhizobium diazoefficiens (strain JCM 10833 / BCRC 13528 / IAM 13628 / NBRC 14792 / USDA 110): dapE (Q89BP2)
- Bradyrhizobium sp. (strain BTAi1 / ATCC BAA-1182): dapE (A5ESQ3)
- Bradyrhizobium sp. (strain ORS 278): dapE (A4YLC3)
- Brucella abortus (strain 2308): dapE (Q2YJQ6)
- Brucella abortus (strain S19): dapE (B2SC17)
- Brucella abortus biovar 1 (strain 9-941): dapE (Q576T3)
- Brucella anthropi (strain ATCC 49188 / DSM 6882 / CCUG 24695 / JCM 21032 / LMG 3331 / NBRC 15819 / NCTC 12168 / Alc 37) (Ochrobactrum anthropi): dapE (A6WYL3)
- Brucella canis (strain ATCC 23365 / NCTC 10854 / RM-666): dapE (A9MCV6)
- Brucella melitensis biotype 1 (strain ATCC 23456 / CCUG 17765 / NCTC 10094 / 16M): dapE (Q8YDB0)
- Brucella melitensis biotype 2 (strain ATCC 23457): dapE (C0RMH0)
- Brucella ovis (strain ATCC 25840 / 63/290 / NCTC 10512): dapE (A5VVT7)
- Brucella suis (strain ATCC 23445 / NCTC 10510): dapE (A9WW41)
- Brucella suis biovar 1 (strain 1330): dapE (Q8FV22)
- Buchnera aphidicola subsp. Acyrthosiphon pisum (strain 5A): dapE (B8D8P7)
- Buchnera aphidicola subsp. Acyrthosiphon pisum (strain APS) (Acyrthosiphon pisum symbiotic bacterium): dapE (P57196)
- Buchnera aphidicola subsp. Acyrthosiphon pisum (strain Tuc7): dapE (B8D701)
- Buchnera aphidicola subsp. Baizongia pistaciae (strain Bp): dapE (Q89AY1)
- Buchnera aphidicola subsp. Cinara cedri (strain Cc): dapE (Q058B2)
- Buchnera aphidicola subsp. Schizaphis graminum (strain Sg): dapE (Q8KA25)
- Burkholderia ambifaria (strain ATCC BAA-244 / DSM 16087 / CCUG 44356 / LMG 19182 / AMMD) (Burkholderia cepacia (strain AMMD)): dapE (Q0BE03)
- Burkholderia ambifaria (strain MC40-6): dapE (B1YSH9)
- Burkholderia cenocepacia (strain ATCC BAA-245 / DSM 16553 / LMG 16656 / NCTC 13227 / J2315 / CF5610) (Burkholderia cepacia (strain J2315)): dapE (B4ECP3)
- Burkholderia cenocepacia (strain HI2424): dapE (A0K8F6)
- Burkholderia lata (strain ATCC 17760 / DSM 23089 / LMG 22485 / NCIMB 9086 / R18194 / 383): dapE (Q39F31)
- Burkholderia mallei (strain ATCC 23344): dapE (Q62JB1)
- Burkholderia mallei (strain NCTC 10229): dapE (A2SB58)
- Burkholderia mallei (strain NCTC 10247): dapE (A3MKV8)
- Burkholderia mallei (strain SAVP1): dapE (A1V584)
- Burkholderia multivorans (strain ATCC 17616 / 249): dapE (A9AHS8)
- Burkholderia orbicola (strain AU 1054): dapE (Q1BHJ5)
- Burkholderia orbicola (strain MC0-3): dapE (B1JUG2)
- Burkholderia pseudomallei (strain 1106a): dapE (A3NWP5)
- Burkholderia pseudomallei (strain 1710b): dapE (Q3JR15)
- Burkholderia pseudomallei (strain 668): dapE (A3NAW2)
- Burkholderia pseudomallei (strain K96243): dapE (Q63T00)
- Burkholderia thailandensis (strain ATCC 700388 / DSM 13276 / CCUG 48851 / CIP 106301 / E264): dapE (Q2SX11)
- Burkholderia vietnamiensis (strain G4 / LMG 22486) (Burkholderia cepacia (strain R1808)): dapE (A4JF88)
- Campylobacter concisus (strain 13826): dapE (A7ZFC1)
- Campylobacter curvus (strain 525.92): dapE (A7GX37)
- Campylobacter fetus subsp. fetus (strain 82-40): dapE (A0RNM0)
- Campylobacter hominis (strain ATCC BAA-381 / DSM 21671 / CCUG 45161 / LMG 19568 / NCTC 13146 / CH001A): dapE (A7I005)
- Campylobacter jejuni (strain RM1221): dapE (Q5HU53)
- Campylobacter jejuni subsp. doylei (strain ATCC BAA-1458 / RM4099 / 269.97): dapE (A7H2V9)
- Campylobacter jejuni subsp. jejuni serotype O:2 (strain ATCC 700819 / NCTC 11168): dapE (Q0P9K4)
- Campylobacter jejuni subsp. jejuni serotype O:23/36 (strain 81-176): dapE (A1W038)
- Campylobacter jejuni subsp. jejuni serotype O:6 (strain 81116 / NCTC 11828): dapE (A8FMA1)
- Campylobacter lari (strain RM2100 / D67 / ATCC BAA-1060): dapE (B9KD35)
- Caulobacter sp. (strain K31): dapE (B0T134)
- Caulobacter vibrioides (strain ATCC 19089 / CIP 103742 / CB 15) (Caulobacter crescentus): dapE (Q9ABF3)
- Caulobacter vibrioides (strain NA1000 / CB15N) (Caulobacter crescentus): dapE (B8GYE7)
- Cellvibrio japonicus (strain Ueda107) (Pseudomonas fluorescens subsp. cellulosa): dapE (B3PBB9)
- Cereibacter sphaeroides (strain ATCC 17023 / DSM 158 / JCM 6121 / CCUG 31486 / LMG 2827 / NBRC 12203 / NCIMB 8253 / ATH 2.4.1.) (Rhodobacter sphaeroides): dapE (Q3IYS2)
- Cereibacter sphaeroides (strain ATCC 17025 / ATH 2.4.3) (Rhodobacter sphaeroides): dapE (A4WNJ6)
- Cereibacter sphaeroides (strain ATCC 17029 / ATH 2.4.9) (Rhodobacter sphaeroides): dapE (A3PNH5)
- Cereibacter sphaeroides (strain KD131 / KCTC 12085) (Rhodobacter sphaeroides): dapE (B9KP62)
- Chelativorans sp. (strain BNC1): dapE (Q11LD2)
- Chromobacterium violaceum (strain ATCC 12472 / DSM 30191 / JCM 1249 / CCUG 213 / NBRC 12614 / NCIMB 9131 / NCTC 9757 / MK): dapE (Q7NY19)
- Chromohalobacter israelensis (strain ATCC BAA-138 / DSM 3043 / CIP 106854 / NCIMB 13768 / 1H11) (Chromohalobacter salexigens): dapE (Q1R039)
- Citrobacter koseri (strain ATCC BAA-895 / CDC 4225-83 / SGSC4696): dapE (A8ADB6)
- Colwellia psychrerythraea (strain 34H / ATCC BAA-681) (Vibrio psychroerythus): dapE (Q47Z95)
- Corynebacterium glutamicum (strain ATCC 13032 / DSM 20300 / JCM 1318 / BCRC 11384 / CCUG 27702 / LMG 3730 / NBRC 12168 / NCIMB 10025 / NRRL B-2784 / 534): dapE (Q59284)
- Coxiella burnetii (strain CbuG_Q212) (Coxiella burnetii (strain Q212)): dapE (B6J120)
- Coxiella burnetii (strain CbuK_Q154) (Coxiella burnetii (strain Q154)): dapE (B6J929)
- Coxiella burnetii (strain Dugway 5J108-111): dapE (A9KC82)
- Coxiella burnetii (strain RSA 331 / Henzerling II): dapE (A9NCE9)
- Coxiella burnetii (strain RSA 493 / Nine Mile phase I): dapE (Q83DN2)
- Cronobacter sakazakii (strain ATCC BAA-894) (Enterobacter sakazakii): dapE (A7ML10)
- Cupriavidus metallidurans (strain ATCC 43123 / DSM 2839 / NBRC 102507 / CH34) (Ralstonia metallidurans): dapE (Q1LNH3)
- Cupriavidus necator (strain ATCC 17699 / DSM 428 / KCTC 22496 / NCIMB 10442 / H16 / Stanier 337) (Ralstonia eutropha): dapE (Q0KA02)
- Cupriavidus pinatubonensis (strain JMP 134 / LMG 1197) (Cupriavidus necator (strain JMP 134)): dapE (Q470C3)
- Cupriavidus taiwanensis (strain DSM 17343 / BCRC 17206 / CCUG 44338 / CIP 107171 / LMG 19424 / R1) (Ralstonia taiwanensis (strain LMG 19424)): dapE (B3R2D1)
- Dechloromonas aromatica (strain RCB): dapE (Q47FB0)
- Delftia acidovorans (strain DSM 14801 / SPH-1): dapE (A9BZY6)
- Dinoroseobacter shibae (strain DSM 16493 / NCIMB 14021 / DFL 12): dapE (A8LJT5)
- Ectopseudomonas mendocina (strain ymp) (Pseudomonas mendocina): dapE (A4XWV4)
- Ehrlichia canis (strain Jake): dapE (Q3YT10)
- Ehrlichia chaffeensis (strain ATCC CRL-10679 / Arkansas): dapE (Q2GHW1)
- Ehrlichia ruminantium (strain Gardel): dapE (Q5FFA0)
- Ehrlichia ruminantium (strain Welgevonden): dapE (Q5HC82)
- Enterobacter sp. (strain 638): dapE (A4WD51)
- Enterococcus faecium (Streptococcus faecium): dapE (A0A133CNA8), dapE (A0A1S8KJG1)
- Erwinia tasmaniensis (strain DSM 17950 / CFBP 7177 / CIP 109463 / NCPPB 4357 / Et1/99): dapE (B2VE50)
- Erythrobacter litoralis (strain HTCC2594): dapE (Q2N7X8)
- Escherichia coli (strain 55989 / EAEC): dapE (B7LCK7)
- Escherichia coli (strain ATCC 8739 / DSM 1576 / NBRC 3972 / NCIMB 8545 / WDCM 00012 / Crooks): dapE (B1IWI8)
- Escherichia coli (strain K12 / DH10B): dapE (B1XAE3)
- Escherichia coli (strain K12 / MC4100 / BW2952): dapE (C4ZX46)
- Escherichia coli (strain K12): dapE (P0AED7)
- Escherichia coli (strain SE11): dapE (B6I539)
- Escherichia coli (strain SMS-3-5 / SECEC): dapE (B1LNC1)
- Escherichia coli (strain UTI89 / UPEC): dapE (Q1R8Q6)
- Escherichia coli O127:H6 (strain E2348/69 / EPEC): dapE (B7UGM1)
- Escherichia coli O139:H28 (strain E24377A / ETEC): dapE (A7ZPR5)
- Escherichia coli O157:H7: dapE (Q8XBE0)
- Escherichia coli O157:H7 (strain EC4115 / EHEC): dapE (B5Z008)
- Escherichia coli O17:K52:H18 (strain UMN026 / ExPEC): dapE (B7N653)
- Escherichia coli O1:K1 / APEC: dapE (A1ADX7)
- Escherichia coli O45:K1 (strain S88 / ExPEC): dapE (B7MHW4)
- Escherichia coli O6:H1 (strain CFT073 / ATCC 700928 / UPEC): dapE (Q8FF82)
- Escherichia coli O6:K15:H31 (strain 536 / UPEC): dapE (Q0TF05)
- Escherichia coli O7:K1 (strain IAI39 / ExPEC): dapE (B7NQK9)
- Escherichia coli O8 (strain IAI1): dapE (B7M7H2)
- Escherichia coli O9:H4 (strain HS): dapE (A8A2W3)
- Escherichia fergusonii (strain ATCC 35469 / DSM 13698 / CCUG 18766 / IAM 14443 / JCM 21226 / LMG 7866 / NBRC 102419 / NCTC 12128 / CDC 0568-73): dapE (B7LKH0)
- Gillisella ampelina (strain ATCC BAA-846 / DSM 112012 / S4) (Agrobacterium vitis): dapE (B9JZL9)
- Glaesserella parasuis serovar 5 (strain SH0165) (Haemophilus parasuis): dapE (B8F824)
- Gluconacetobacter diazotrophicus (strain ATCC 49037 / DSM 5601 / CCUG 37298 / CIP 103539 / LMG 7603 / PAl5): dapE (A9HKR2)
- Gluconobacter oxydans (strain 621H) (Gluconobacter suboxydans): dapE (Q5FPX5)
- Granulibacter bethesdensis (strain ATCC BAA-1260 / CGDNIH1): dapE (Q0BUB7)
- Haemophilus ducreyi (strain 35000HP / ATCC 700724): dapE (Q7VNB3)
- Haemophilus influenzae (strain 86-028NP): dapE (Q4QP83)
- Haemophilus influenzae (strain ATCC 51907 / DSM 11121 / KW20 / Rd): dapE (P44514)
- Haemophilus influenzae (strain PittEE): dapE (A5UB44)
- Haemophilus influenzae (strain PittGG): dapE (A5UFQ7)
- Hahella chejuensis (strain KCTC 2396): dapE (Q2SBP0)
- Halorhodospira halophila (strain DSM 244 / SL1) (Ectothiorhodospira halophila (strain DSM 244 / SL1)): dapE (A1WX26)
- Helicobacter acinonychis (strain Sheeba): dapE (Q17VU8)
- Helicobacter hepaticus (strain ATCC 51449 / 3B1): dapE (Q7VF72)
- Helicobacter pylori (strain ATCC 700392 / 26695) (Campylobacter pylori): dapE (O25002)
- Helicobacter pylori (strain DSM 105292 / G27): dapE (B5Z9Y1)
- Helicobacter pylori (strain HPAG1): dapE (Q1CUU2)
- Helicobacter pylori (strain J99 / ATCC 700824) (Campylobacter pylori J99): dapE (Q9ZMM0)
- Helicobacter pylori (strain P12): dapE (B6JKE4)
- Helicobacter pylori (strain Shi470): dapE (B2US41)
- Herminiimonas arsenicoxydans: dapE (A4G4Q7)
- Histophilus somni (strain 129Pt) (Haemophilus somnus): dapE (Q0I1X3)
- Histophilus somni (strain 2336) (Haemophilus somnus): dapE (B0UT10)
- Hydrogenovibrio crunogenus (strain DSM 25203 / XCL-2) (Thiomicrospira crunogena): dapE (Q31G37)
- Idiomarina loihiensis (strain ATCC BAA-735 / DSM 15497 / L2-TR): dapE (Q5QTZ3)
- Jannaschia sp. (strain CCS1): dapE (Q28VJ1)
- Janthinobacterium sp. (strain Marseille) (Minibacterium massiliensis): dapE (A6SZR5)
- Klebsiella pneumoniae subsp. pneumoniae (strain ATCC 700721 / MGH 78578): dapE (A6TC94)
- Klebsiella variicola (strain 342) (Klebsiella pneumoniae): dapE (B5XVN4)
- Laribacter hongkongensis (strain HLHK9): dapE (C1D8X7)
- Legionella pneumophila (strain Corby): dapE (A5IG28)
- Legionella pneumophila (strain Lens): dapE (Q5WY21)
- Legionella pneumophila (strain Paris): dapE (Q5X6L7)
- Legionella pneumophila subsp. pneumophila (strain Philadelphia 1 / ATCC 33152 / DSM 7513): dapE (Q5ZX46)
- Leptothrix cholodnii (strain ATCC 51168 / LMG 8142 / SP-6) (Leptothrix discophora (strain SP-6)): dapE (B1Y6E7)
- Magnetococcus marinus (strain ATCC BAA-1437 / JCM 17883 / MC-1): dapE (A0L3N2)
- Mannheimia succiniciproducens (strain KCTC 0769BP / MBEL55E): dapE (Q65US9)
- Maricaulis maris (strain MCS10) (Caulobacter maris): dapE (Q0ASJ5)
- Marinobacter nauticus (strain ATCC 700491 / DSM 11845 / VT8) (Marinobacter aquaeolei): dapE (A1U3R0)
- Marinomonas sp. (strain MWYL1): dapE (A6VUR6)
- Mesorhizobium japonicum (strain LMG 29417 / CECT 9101 / MAFF 303099) (Mesorhizobium loti (strain MAFF 303099)): dapE (Q98D57)
- Methylibium petroleiphilum (strain ATCC BAA-1232 / LMG 22953 / PM1): dapE (A2SGS4)
- Methylobacillus flagellatus (strain ATCC 51484 / DSM 6875 / VKM B-1610 / KT): dapE (Q1H051)
- Methylobacterium nodulans (strain LMG 21967 / CNCM I-2342 / ORS 2060): dapE (B8IFQ0)
- Methylobacterium radiotolerans (strain ATCC 27329 / DSM 1819 / JCM 2831 / NBRC 15690 / NCIMB 10815 / 0-1): dapE (B1M6P0)
- Methylobacterium sp. (strain 4-46): dapE (B0UP37)
- Methylocella silvestris (strain DSM 15510 / CIP 108128 / LMG 27833 / NCIMB 13906 / BL2): dapE (B8ELJ6)
- Methylococcus capsulatus (strain ATCC 33009 / NCIMB 11132 / Bath): dapE (Q608D9)
- Methylorubrum extorquens (strain CM4 / NCIMB 13688) (Methylobacterium extorquens): dapE (B7KVW2)
- Methylorubrum extorquens (strain PA1) (Methylobacterium extorquens): dapE (A9W376)
- Methylorubrum populi (strain ATCC BAA-705 / NCIMB 13946 / BJ001) (Methylobacterium populi): dapE (B1ZGA7)
- Mycobacterium tuberculosis (strain ATCC 25618 / H37Rv): dapE (P9WHS9)
- Mycobacterium tuberculosis (strain CDC 1551 / Oshkosh): dapE (P9WHS8)
- Mycolicibacterium smegmatis (strain ATCC 700084 / mc(2)155) (Mycobacterium smegmatis): dapE (A0R2G4)
- Nautilia profundicola (strain ATCC BAA-1463 / DSM 18972 / AmH): dapE (B9L8Q2)
- Neisseria gonorrhoeae (strain ATCC 700825 / FA 1090): dapE (Q5F812)
- Neisseria gonorrhoeae (strain NCCP11945): dapE (B4RKY8)
- Neisseria meningitidis serogroup A / serotype 4A (strain DSM 15465 / Z2491): dapE (A1ISU7)
- Neisseria meningitidis serogroup B (strain ATCC BAA-335 / MC58): dapE (Q9JYL2)
- Neisseria meningitidis serogroup C (strain 053442): dapE (A9M0W6)
- Neisseria meningitidis serogroup C / serotype 2a (strain ATCC 700532 / DSM 15464 / FAM18): dapE (A1KUW7)
- Nitratiruptor sp. (strain SB155-2): dapE (A6Q4D7)
- Nitrobacter hamburgensis (strain DSM 10229 / NCIMB 13809 / X14): dapE (Q1QH74)
- Nitrobacter winogradskyi (strain ATCC 25391 / DSM 10237 / CIP 104748 / NCIMB 11846 / Nb-255): dapE (Q3SN25)
- Nitrosococcus oceani (strain ATCC 19707 / BCRC 17464 / JCM 30415 / NCIMB 11848 / C-107): dapE (Q3J9B0)
- Nitrosomonas europaea (strain ATCC 19718 / CIP 103999 / KCTC 2705 / NBRC 14298): dapE (Q82XY4)
- Nitrosomonas eutropha (strain DSM 101675 / C91 / Nm57): dapE (Q0ADY0)
- Nitrosospira multiformis (strain ATCC 25196 / NCIMB 11849 / C 71): dapE (Q2Y7X4)
- Novosphingobium aromaticivorans (strain ATCC 700278 / DSM 12444 / CCUG 56034 / CIP 105152 / NBRC 16084 / F199): dapE (Q2GAU5)
- Orientia tsutsugamushi (strain Boryong) (Rickettsia tsutsugamushi): dapE (A5CCZ1)
- Orientia tsutsugamushi (strain Ikeda) (Rickettsia tsutsugamushi): dapE (B3CRZ3)
- Paraburkholderia phymatum (strain DSM 17167 / CIP 108236 / LMG 21445 / STM815) (Burkholderia phymatum): dapE (B2JID9)
- Paraburkholderia phytofirmans (strain DSM 17436 / LMG 22146 / PsJN) (Burkholderia phytofirmans): dapE (B2T5K8)
- Paraburkholderia xenovorans (strain LB400): dapE (Q13XA2)
- Paracidovorax citrulli (strain AAC00-1) (Acidovorax citrulli): dapE (A1TQ19)
- Paracoccus denitrificans (strain Pd 1222): dapE (A1B5Y2)
- Paramagnetospirillum magneticum (strain ATCC 700264 / AMB-1) (Magnetospirillum magneticum): dapE (Q2W0E7)
- Parvibaculum lavamentivorans (strain DS-1 / DSM 13023 / NCIMB 13966): dapE (A7HPQ6)
- Pasteurella multocida (strain Pm70): dapE (Q9CM22)
- Pectobacterium atrosepticum (strain SCRI 1043 / ATCC BAA-672) (Erwinia carotovora subsp. atroseptica): dapE (Q6D7N4)
- Pelagibacter ubique (strain HTCC1062): dapE (Q4FNF5)
- Phenylobacterium zucineum (strain HLK1): dapE (B4RDU4)
- Photobacterium profundum (strain SS9): dapE (Q6LTW8)
- Photorhabdus laumondii subsp. laumondii (strain DSM 15139 / CIP 105565 / TT01) (Photorhabdus luminescens subsp. laumondii): dapE (Q7N3J4)
- Polaromonas naphthalenivorans (strain CJ2): dapE (A1VN92)
- Polaromonas sp. (strain JS666 / ATCC BAA-500): dapE (Q12C18)
- Polynucleobacter asymbioticus (strain DSM 18221 / CIP 109841 / QLW-P1DMWA-1) (Polynucleobacter necessarius subsp. asymbioticus): dapE (A4SYV9)
- Polynucleobacter necessarius subsp. necessarius (strain STIR1): dapE (B1XTT6)
- Proteus mirabilis (strain HI4320): dapE (B4EY70)
- Pseudoalteromonas atlantica (strain T6c / ATCC BAA-1087): dapE (Q15TS8)
- Pseudoalteromonas translucida (strain TAC 125): dapE (Q3IL20)
- Pseudomonas aeruginosa (strain ATCC 15692 / DSM 22644 / CIP 104116 / JCM 14847 / LMG 12228 / 1C / PRS 101 / PAO1): dapE (Q9I4H5)
- Pseudomonas aeruginosa (strain LESB58): dapE (B7UX27)
- Pseudomonas aeruginosa (strain UCBPP-PA14): dapE (Q02IY2)
- Pseudomonas entomophila (strain DSM 28517 / CCUG 61470 / CECT 7985 / L48): dapE (Q1I614)
- Pseudomonas fluorescens (strain ATCC BAA-477 / NRRL B-23932 / Pf-5): dapE (Q4KHI7)
- Pseudomonas fluorescens (strain Pf0-1): dapE (Q3KHC5)
- Pseudomonas paraeruginosa (strain DSM 24068 / PA7) (Pseudomonas aeruginosa (strain PA7)): dapE (A6V936)
- Pseudomonas putida (strain ATCC 47054 / DSM 6125 / CFBP 8728 / NCIMB 11950 / KT2440): dapE (Q88MP5)
- Pseudomonas putida (strain ATCC 700007 / DSM 6899 / JCM 31910 / BCRC 17059 / LMG 24140 / F1): dapE (A5W863)
- Pseudomonas putida (strain GB-1): dapE (B0KS83)
- Pseudomonas putida (strain W619): dapE (B1JBS2)
- Pseudomonas savastanoi pv. phaseolicola (strain 1448A / Race 6) (Pseudomonas syringae pv. phaseolicola (strain 1448A / Race 6)): dapE (Q48F49)
- Pseudomonas syringae pv. syringae: dapE (Q6VE94)
- Pseudomonas syringae pv. syringae (strain B728a): dapE (Q4ZWU0)
- Pseudomonas syringae pv. tomato (strain ATCC BAA-871 / DC3000): dapE (Q886Q4)
- Psychrobacter arcticus (strain DSM 17307 / VKM B-2377 / 273-4): dapE (Q4FU86)
- Psychrobacter cryohalolentis (strain ATCC BAA-1226 / DSM 17306 / VKM B-2378 / K5): dapE (Q1QDC1)
- Psychrobacter sp. (strain PRwf-1): dapE (A5WD56)
- Psychromonas ingrahamii (strain DSM 17664 / CCUG 51855 / 37): dapE (A1SXF9)
- Ralstonia nicotianae (strain ATCC BAA-1114 / GMI1000) (Ralstonia solanacearum): dapE (Q8XZK5)
- Ralstonia pickettii (strain 12J): dapE (B2UAZ1)
- Rhizobium etli (strain ATCC 51251 / DSM 11541 / JCM 21823 / NBRC 15573 / CFN 42): dapE (Q2KD47)
- Rhizobium johnstonii (strain DSM 114642 / LMG 32736 / 3841) (Rhizobium leguminosarum bv. viciae): dapE (Q1MM75)
- Rhizobium leguminosarum bv. trifolii (strain WSM2304): dapE (B5ZN23)
- Rhizobium meliloti (strain 1021) (Ensifer meliloti) (Sinorhizobium meliloti): dapE (Q92SH1)
- Rhizobium rhizogenes (strain K84 / ATCC BAA-868) (Agrobacterium radiobacter): dapE (B9J8D0)
- Rhizorhabdus wittichii (strain DSM 6014 / CCUG 31198 / JCM 15750 / NBRC 105917 / EY 4224 / RW1) (Sphingomonas wittichii): dapE (A5VCF0)
- Rhodopseudomonas palustris (strain ATCC BAA-98 / CGA009): dapE (Q6NC49)
- Rhodopseudomonas palustris (strain BisA53): dapE (Q07TX3)
- Rhodopseudomonas palustris (strain BisB18): dapE (Q21B56)
- Rhodopseudomonas palustris (strain BisB5): dapE (Q13F22)
- Rhodopseudomonas palustris (strain HaA2): dapE (Q2J2C3)
- Rhodopseudomonas palustris (strain TIE-1): dapE (B3QCH4)
- Rhodospirillum centenum (strain ATCC 51521 / SW): dapE (B6IPH8)
- Rhodospirillum rubrum (strain ATCC 11170 / ATH 1.1.1 / DSM 467 / LMG 4362 / NCIMB 8255 / S1): dapE (Q2RNM1)
- Rickettsia africae (strain ESF-5): dapE (C3PM12)
- Rickettsia akari (strain Hartford): dapE (A8GQ98)
- Rickettsia bellii (strain OSU 85-389): dapE (A8GYC8)
- Rickettsia bellii (strain RML369-C): dapE (Q1RGL3)
- Rickettsia canadensis (strain McKiel): dapE (A8F095)
- Rickettsia conorii (strain ATCC VR-613 / Malish 7): dapE (Q92FY0)
- Rickettsia felis (strain ATCC VR-1525 / URRWXCal2) (Rickettsia azadi): dapE (Q4UJR2)
- Rickettsia massiliae (strain Mtu5): dapE (A8F303)
- Rickettsia peacockii (strain Rustic): dapE (C4K2X8)
- Rickettsia prowazekii (strain Madrid E): dapE (Q9ZC93)
- Rickettsia rickettsii (strain Iowa): dapE (B0BVN5)
- Rickettsia rickettsii (strain Sheila Smith): dapE (A8GU44)
- Rickettsia typhi (strain ATCC VR-144 / Wilmington): dapE (Q68VN9)
- Roseobacter denitrificans (strain ATCC 33942 / OCh 114) (Erythrobacter sp. (strain OCh 114)) (Roseobacter denitrificans): dapE (Q16DM9)
- Ruegeria pomeroyi (strain ATCC 700808 / DSM 15171 / DSS-3) (Silicibacter pomeroyi): dapE (Q5LN80)
- Ruegeria sp. (strain TM1040) (Silicibacter sp.): dapE1 (Q1GC88), dapE2 (Q1GMM6)
- Ruthia magnifica subsp. Calyptogena magnifica: dapE (A1AVU9)
- Saccharophagus degradans (strain 2-40 / ATCC 43961 / DSM 17024): dapE (Q21HG2)
- Salmonella agona (strain SL483): dapE (B5F0L0)
- Salmonella arizonae (strain ATCC BAA-731 / CDC346-86 / RSK2980): dapE (A9MHQ8)
- Salmonella choleraesuis (strain SC-B67): dapE (Q57LM8)
- Salmonella dublin (strain CT_02021853): dapE (B5FQH3)
- Salmonella enteritidis PT4 (strain P125109): dapE (B5R4J0)
- Salmonella gallinarum (strain 287/91 / NCTC 13346): dapE (B5RCV3)
- Salmonella heidelberg (strain SL476): dapE (B4TD58)
- Salmonella newport (strain SL254): dapE (B4T0L0)
- Salmonella paratyphi A (strain AKU_12601): dapE (B5BB22)
- Salmonella paratyphi A (strain ATCC 9150 / SARB42): dapE (Q5PLR5)
- Salmonella paratyphi B (strain ATCC BAA-1250 / SPB7): dapE (A9N2Z9)
- Salmonella paratyphi C (strain RKS4594): dapE (C0PYS5)
- Salmonella schwarzengrund (strain CVM19633): dapE (B4TR55)
- Salmonella typhi: dapE (Q8Z4S2)
- Salmonella typhimurium (strain LT2 / SGSC1412 / ATCC 700720): dapE (Q8ZN75)
- Serratia proteamaculans (strain 568): dapE (A8GHK9)
- Shewanella amazonensis (strain ATCC BAA-1098 / SB2B): dapE (A1S647)
- Shewanella baltica (strain OS155 / ATCC BAA-1091): dapE (A3D547)
- Shewanella baltica (strain OS185): dapE (A6WNV3)
- Shewanella baltica (strain OS195): dapE (A9L3M8)
- Shewanella baltica (strain OS223): dapE (B8EA23)
- Shewanella denitrificans (strain OS217 / ATCC BAA-1090 / DSM 15013): dapE (Q12N78)
- Shewanella frigidimarina (strain NCIMB 400): dapE (Q083F0)
- Shewanella halifaxensis (strain HAW-EB4): dapE (B0TVI4)
- Shewanella loihica (strain ATCC BAA-1088 / PV-4): dapE1 (A3QE30), dapE2 (A3QGR1)
- Shewanella oneidensis (strain ATCC 700550 / JCM 31522 / CIP 106686 / LMG 19005 / NCIMB 14063 / MR-1): dapE (Q8EEB6)
- Shewanella pealeana (strain ATCC 700345 / ANG-SQ1): dapE (A8H424)
- Shewanella piezotolerans (strain WP3 / JCM 13877): dapE (B8CMP0)
- Shewanella putrefaciens (strain CN-32 / ATCC BAA-453): dapE (A4Y7B1)
- Shewanella sediminis (strain HAW-EB3): dapE (A8FW04)
- Shewanella sp. (strain ANA-3): dapE (A0KWH4)
- Shewanella sp. (strain MR-4): dapE (Q0HJ36)
- Shewanella sp. (strain MR-7): dapE (Q0HUU6)
- Shewanella sp. (strain W3-18-1): dapE (A1RJ78)
- Shewanella woodyi (strain ATCC 51908 / MS32): dapE (B1KDS3)
- Shigella boydii serotype 18 (strain CDC 3083-94 / BS512): dapE (B2TXP7)
- Shigella boydii serotype 4 (strain Sb227): dapE (Q31Y20)
- Shigella dysenteriae serotype 1 (strain Sd197): dapE (Q32D98)
- Shigella flexneri: dapE (P0AED8)
- Shigella flexneri serotype 5b (strain 8401): dapE (Q0T246)
- Shigella sonnei (strain Ss046): dapE (Q3YZ81)
- Sinorhizobium medicae (strain WSM419) (Ensifer medicae): dapE (A6U5J1)
- Sodalis glossinidius (strain morsitans): dapE (Q2NS82)
- Sphingopyxis alaskensis (strain DSM 13593 / LMG 18877 / RB2256) (Sphingomonas alaskensis): dapE (Q1GRJ2)
- Staphylococcus aureus (strain MRSA252): dapE (Q6GF48)
- Staphylococcus aureus (strain MSSA476): dapE (Q6G7T6)
- Staphylococcus aureus (strain MW2): dapE (Q8NVL7)
- Staphylococcus aureus (strain Mu50 / ATCC 700699): dapE (Q931I4)
- Staphylococcus aureus (strain N315): dapE (Q99SN6)
- Staphylococcus epidermidis (strain ATCC 12228 / FDA PCI 1200): dapE (Q8CQC2)
- Staphylococcus epidermidis (strain ATCC 35984 / DSM 28319 / BCRC 17069 / CCUG 31568 / BM 3577 / RP62A): dapE (Q5HKI1)
- Stenotrophomonas maltophilia (strain K279a): dapE (B2FIC0)
- Stenotrophomonas maltophilia (strain R551-3): dapE (B4SQ35)
- Stutzerimonas stutzeri (strain A1501) (Pseudomonas stutzeri): dapE (A4VMY9)
- Sulfurimonas denitrificans (strain ATCC 33889 / DSM 1251) (Thiomicrospira denitrificans (strain ATCC 33889 / DSM 1251)): dapE (Q30QK9)
- Sulfurovum sp. (strain NBC37-1): dapE (A6Q7J0)
- Teredinibacter turnerae (strain ATCC 39867 / T7901): dapE (C5BQE9)
- Thioalkalivibrio sulfidiphilus (strain HL-EbGR7): dapE (B8GPR9)
- Thiobacillus denitrificans (strain ATCC 25259 / T1): dapE (Q3SJE0)
- Tolumonas auensis (strain DSM 9187 / NBRC 110442 / TA 4): dapE (C4LDG0)
- Variovorax paradoxus (strain S110): dapE (C5CLT2)
- Verminephrobacter eiseniae (strain EF01-2): dapE (A1WEL1)
- Vesicomyosocius okutanii subsp. Calyptogena okutanii (strain HA): dapE (A5CXE9)
- Vibrio atlanticus (strain LGP32) (Vibrio splendidus (strain Mel32)): dapE (B7VIL8)
- Vibrio campbellii (strain ATCC BAA-1116): dapE (A7MY37)
- Vibrio cholerae serotype O1 (strain ATCC 39315 / El Tor Inaba N16961): dapE (Q9KQ52)
- Vibrio cholerae serotype O1 (strain ATCC 39541 / Classical Ogawa 395 / O395): dapE (A5F6B5)
- Vibrio cholerae serotype O1 (strain M66-2): dapE (C3LPF7)
- Vibrio parahaemolyticus serotype O3:K6 (strain RIMD 2210633): dapE (Q87MI6)
- Vibrio vulnificus (strain CMCP6): dapE (Q8DBA6)
- Vibrio vulnificus (strain YJ016): dapE (Q7MIL6)
- Wigglesworthia glossinidia brevipalpis: dapE (Q8D2S2)
- Wolbachia pipientis subsp. Culex pipiens (strain wPip): dapE (B3CLN1)
- Wolbachia pipientis wMel: dapE (Q73GZ0)
- Wolbachia sp. subsp. Brugia malayi (strain TRS): dapE (Q5GS68)
- Wolinella succinogenes (strain ATCC 29543 / DSM 1740 / CCUG 13145 / JCM 31913 / LMG 7466 / NCTC 11488 / FDC 602W) (Vibrio succinogenes): dapE (Q7MSC2)
- Xanthobacter versatilis: dapE (A7IH44)
- Xanthomonas campestris pv. campestris (strain 8004): dapE (Q4USS4)
- Xanthomonas campestris pv. campestris (strain ATCC 33913 / DSM 3586 / NCPPB 528 / LMG 568 / P 25): dapE (Q8PAU0)
- Xanthomonas campestris pv. campestris (strain B100): dapE (B0RW53)
- Xanthomonas citri pv. citri (strain 306): dapE (Q8PMJ5)
- Xanthomonas euvesicatoria pv. vesicatoria (strain 85-10) (Xanthomonas campestris pv. vesicatoria): dapE (Q3BVJ3)
- Xanthomonas oryzae pv. oryzae (strain KACC10331 / KXO85): dapE (Q5H1C8)
- Xanthomonas oryzae pv. oryzae (strain MAFF 311018): dapE (Q2P492)
- Xanthomonas oryzae pv. oryzae (strain PXO99A): dapE (B2SQY5)
- Xylella fastidiosa (strain 9a5c): dapE (Q9PH30)
- Xylella fastidiosa (strain M12): dapE (B0U296)
- Xylella fastidiosa (strain M23): dapE (B2I6B4)
- Xylella fastidiosa (strain Temecula1 / ATCC 700964): dapE (Q87F49)
- Yersinia enterocolitica serotype O:8 / biotype 1B (strain NCTC 13174 / 8081): dapE (A1JL17)
- Yersinia pestis: dapE (Q7CJI9)
- Yersinia pestis (strain Pestoides F): dapE (A4TMM3)
- Yersinia pestis bv. Antiqua (strain Angola): dapE (A9R2H7)
- Yersinia pestis bv. Antiqua (strain Antiqua): dapE (Q1C5R3)
- Yersinia pestis bv. Antiqua (strain Nepal516): dapE (Q1CK18)
- Yersinia pseudotuberculosis serotype I (strain IP32953): dapE (Q668G5)
- Yersinia pseudotuberculosis serotype IB (strain PB1/+): dapE (B2K985)
- Yersinia pseudotuberculosis serotype O:1b (strain IP 31758): dapE (A7FG57)
- Yersinia pseudotuberculosis serotype O:3 (strain YPIII): dapE (B1JSH5)
- Zymomonas mobilis subsp. mobilis (strain ATCC 31821 / ZM4 / CP4): dapE (Q5NM04)
